probable enoyl-CoA hydratase/isomerase (PA4980)

Organism: Pseudomonas aeruginosa PAO1
Location: Cytoplasmic
General function: metabolic process
Specific function: catalytic activity

Reactions:
D-3-HYDROXYACYL-COA => TRANS-D2-ENOYL-COA + Water
D-3-HYDROXYACYL-COA => Cis-2-enoyl-CoAs + Water
L-3-HYDROXYACYL-COA => TRANS-D2-ENOYL-COA + Water
Long-Chain-3S-Hydroxyacyl-CoAs => Long-Chain-Trans-23-Dehydroacyl-CoA + Water

Gene Ontology:
Function: catalytic activity
Process: metabolic process